One subsystem of iS_1188, a genome-scale metabolic model of Shigella flexneri 2a str. 2457T: 2 reactions and 4 genes.

reaction | equation | compartment | EC | gene rule | PMID
Penicillin transport via outer membrane porin | Penicillin G [extracellular space] ⇌ Penicillin G [periplasm] | several | - | phoE [S0310] or ompF [S0990] or ompN or ompC [S2429] | -
6 aminopenicillanic acid transport via outer membrane porin | 6 Aminopenicillanic acid [extracellular space] ⇌ 6 Aminopenicillanic acid [periplasm] | several | - | phoE [S0310] or ompF [S0990] or ompN or ompC [S2429] | -

Genes: phoE, ompF, ompN, ompC

Subsystem: penicillin breakdown